Ets1 (Ets proto-oncogene 1, transcription factor)
Mus musculus, PhosphoSitePlus regulatory sites

Protein type: DNA-binding; Motility/polarity/chemotaxis; Oncoprotein; Transcription factor
UniProt: P27577

Modified sites with a known effect (8):
- K15 sumoylation: KPTLTIIkTEKVDLE | process: transcription, inhibited | PMID 16729975; 16862185
- T38 phosphorylation: CADVPLLtPSSKEMM | function: protein conformation | process: transcription, induced | protein binding: CBP (induced) | PMID 11948414; 20534573; 28716922
- S41 phosphorylation: VPLLTPSsKEMMSQA | function: protein conformation | process: transcription, induced | protein binding: CBP (induced) | PMID 20534573
- K227 sumoylation: QTDYFAIkQEVLTPD | domain Ets1_N_flank | process: transcription, inhibited | PMID 16729975; 16862185
- S251 phosphorylation: GKLGGQDsFESVESY | domain Ets1_N_flank | function: molecular association, regulation; acetylation; intracellular localization | process: transcription, inhibited | other binding: DNA (disrupted) | note: induce acetylation of FOXO1 and suppress gluconeogenesis | PMID 30865889
- S257 phosphorylation: DSFESVEsYDSCDRL | domain Ets1_N_flank | function: molecular association, regulation; acetylation; intracellular localization | process: transcription, inhibited | other binding: DNA (disrupted) | note: induce acetylation of FOXO1 and suppress gluconeogenesis | PMID 30865889
- S282 phosphorylation: NSLQRVPsYDSFDYE | domain Ets1_N_flank | function: molecular association, regulation; acetylation; intracellular localization | process: transcription, inhibited | other binding: DNA (disrupted) | note: induce acetylation of FOXO1 and suppress gluconeogenesis | PMID 30865889
- S285 phosphorylation: QRVPSYDsFDYEDYP | domain Ets1_N_flank | function: molecular association, regulation; acetylation; intracellular localization | process: transcription, inhibited | other binding: DNA (disrupted) | note: induce acetylation of FOXO1 and suppress gluconeogenesis | PMID 30865889
